phosphatidylglycerol biosynthesis II (non-plastidic) (MetaCyc pathway)

22 reactions in ModelSEED biochemistry, ordered through shared intermediates.

1. NAD + Glycerol-3-phosphate <=> NADH + H+ + Glycerone-phosphate
  sn-Glycerol-3-phosphate:NAD+ 2-oxidoreductase, rxn00611; EC 1.1.1.8, 1.1.1.94; dG'0 5.6 +/- 1.0 kcal/mol (openTECR)
2. NADP + Glycerol-3-phosphate <=> NADPH + H+ + Glycerone-phosphate
  sn-Glycerol-3-phosphate:NADP+ 2-oxidoreductase, rxn00612; EC 1.1.1.94; dG'0 5.5 +/- 1.5 kcal/mol (dGPredictor)
3. Glycerol-3-phosphate + strcoa <=> CoA + 1-octadecanoyl-sn-glycerol 3-phosphate
  acyl-CoA:sn-glycerol-3-phosphate 1-O-acyltransferase, rxn10204; EC 2.3.1.15; dG'0 0.2 +/- 0.6 kcal/mol (eQuilibrator)
4. strcoa + 1-octadecanoyl-sn-glycerol 3-phosphate <=> CoA + distearoyl phosphatidate
  1-acylglycerolphosphate acyltransferase, rxn37219; EC 2.3.1.51; dG'0 -0.3 +/- 0.6 kcal/mol (eQuilibrator)
5. CTP + H+ + distearoyl phosphatidate <=> PPi + CDP-1,2-dioctadecanoylglycerol
  cytidine diphosphoglyceride pyrophosphorylase, rxn36659; EC 2.7.7.41; dG'0 -3.0 +/- 0.5 kcal/mol (eQuilibrator)
6. Glycerol-3-phosphate + CDP-1,2-dioctadecanoylglycerol <=> CMP + H+ + phosphatidylglycerophosphate (dioctadecanoyl, n-C18:0)
  3-phosphatidyl-1'-glycerol-3'-phosphate synthase, rxn36951; EC 2.7.8.5
7. H2O + phosphatidylglycerophosphate (dioctadecanoyl, n-C18:0) => Phosphate + phosphatidylglycerol (dioctadecanoyl, n-C18:0)
  phosphatidylglycerol phosphatase, rxn36936; EC 3.1.3.27; dG'0 -2.9 +/- 0.3 kcal/mol (eQuilibrator)
8. Glycerol-3-phosphate + NAD-P-OR-NOP <=> H+ + Glycerone-phosphate + NADH-P-OR-NOP
  glycerol phosphate dehydrogenase (nicotinamide adenine dinucleotide (phosphate)), rxn19848; EC 1.1.1.94
9. H2O + phosphatidylglycerophosphate (1-18:1(9Z), 2-16:1) => Phosphate + 1-18:1-2-16:0-phosphatidylglycerol
  RXN-13313.c, rxn20527; EC 3.1.3.27; dG'0 -2.9 +/- 0.3 kcal/mol (eQuilibrator)
10. Glycerol-3-phosphate + Fatty-Acyl-CoA <=> CoA + ACYL-SN-GLYCEROL-3P
  acyl-CoA:sn-glycerol-3-phosphate 1-O-acyltransferase, rxn23669; EC 2.3.1.15
11. ACYL-SN-GLYCEROL-3P + Fatty-Acyl-CoA <=> CoA + L-PHOSPHATIDATE
  1-acylglycerolphosphate acyltransferase, rxn23713; EC 2.3.1.51
12. CTP + H+ + L-PHOSPHATIDATE <=> PPi + CDPDIACYLGLYCEROL
  cytidine diphosphoglyceride pyrophosphorylase, rxn19270; EC 2.7.7.41
13. Glycerol-3-phosphate + CDPDIACYLGLYCEROL <=> CMP + H+ + L-1-PHOSPHATIDYL-GLYCEROL-P
  3-phosphatidyl-1'-glycerol-3'-phosphate synthase, rxn20547; EC 2.7.8.5
14. H2O + L-1-PHOSPHATIDYL-GLYCEROL-P <=> Phosphate + L-1-PHOSPHATIDYL-GLYCEROL
  phosphatidylglycerol phosphatase, rxn20526; EC 3.1.3.27
15. Glycerol-3-phosphate + Palmitoyl-CoA <=> CoA + 1-Palmitoylglycerol 3-phosphate
  RXNQT-4382.m, rxn28237; EC 2.3.1.15; dG'0 0.8 +/- 0.6 kcal/mol (eQuilibrator)
16. Palmitoyl-CoA + 1-Palmitoylglycerol 3-phosphate <=> CoA + dipalmitoyl phosphatidate
  1-acylglycerolphosphate acyltransferase, rxn37217; EC 2.3.1.51; dG'0 0.4 +/- 0.6 kcal/mol (eQuilibrator)
17. CTP + H+ + dipalmitoyl phosphatidate <=> PPi + CDP-1,2-dipalmitoylglycerol
  cytidine diphosphoglyceride pyrophosphorylase, rxn19272; EC 2.7.7.41; dG'0 -3.0 +/- 0.5 kcal/mol (eQuilibrator)
18. Glycerol-3-phosphate + CDP-1,2-dipalmitoylglycerol <=> CMP + H+ + 1,2-dipalmitoyl-phosphatidylglycerol-phosphate
  3-phosphatidyl-1'-glycerol-3'-phosphate synthase, rxn20553; EC 2.7.8.5
19. H2O + 1,2-dipalmitoyl-phosphatidylglycerol-phosphate => Phosphate + 1,2-dihexadecanoyl-sn-glycero-3-phospho-(1'-sn-glycerol)
  phosphatidylglycerol phosphatase, rxn36937; EC 3.1.3.27; dG'0 -2.9 +/- 0.3 kcal/mol (eQuilibrator)
20. H2O + Phosphatidylglycerophosphate (dihexadec-9-enoyl, n-C16:1) => Phosphate + phosphatidylglycerol (dihexadec-9-enoyl, n-C16:1)
  phosphatidylglycerol phosphatase, rxn36938; EC 3.1.3.27; dG'0 -2.9 +/- 0.3 kcal/mol (eQuilibrator)
21. Glycerol-3-phosphate + ACYL-COA <=> CoA
  unnamed reaction, rxn45349
22. ACYL-COA + ACYL-SN-GLYCEROL-3P <=> CoA + L-PHOSPHATIDATE
  unnamed reaction, rxn41772

Classes: Phosphatidylglycerol Biosynthesis; Phospholipid Biosynthesis; Fatty Acid and Lipid Biosynthesis

Contained in: superpathway of phospholipid biosynthesis I (bacteria); superpathway of phospholipid biosynthesis II (plants)

Contains: CDP-diacylglycerol biosynthesis I